CLDN1 (claudin 1)
Signalling relations curated in SPIKE. Organism: Homo sapiens.

- Interacts with: MMP2 (IP) [PMID 16189514]; BRD4 (IP) [PMID 16169070]; CLDN3 (IP) [PMID 16189514]; PATJ [PMID 12021270]